Curated chemical-gene interactions, Comparative Toxicogenomics Database
Organism: Homo sapiens

Interactions in context:
- the compound inhibits the reaction [Hydrogen Peroxide results in decreased expression of BAX mRNA] (PMID 28112004)
- the compound inhibits the reaction [Hydrogen Peroxide results in decreased expression of BCL2 mRNA] (PMID 28112004)
- the compound inhibits the reaction [Hydrogen Peroxide results in decreased activity of CAT protein] (PMID 28112004)

Effects on cell and tissue processes:
- the compound inhibits the reaction [Hydrogen Peroxide results in increased positive regulation of intrinsic apoptotic signaling pathway in response to hydrogen peroxide], in Prostate, Stromal Cells, Cell Line (PMID 28112004)
- the compound inhibits the reaction [[Hydrogen Peroxide results in increased positive regulation of reactive oxygen species biosynthetic process] which results in increased abundance of Reactive Oxygen Species], in Prostate, Stromal Cells, Cell Line (PMID 28112004)

Compound: torulene (MeSH C078922)
